NrtR2 - Cyanobacteria
Cyanobacteria, RegPrecise 3

Biological process: NAD biosynthesis
Effector: Adenosine diphosphate ribose
Regulator family: NrtR
Regulator type: Transcription factor
Regulation mode: repressor
Genomes: Synechococcus sp. PCC 7002 (3 genes); Cyanothece sp. PCC 7425 (5 genes)
Most common sites: TTATTGTAAAATAAACACTAA, TTGATGTAGAATCGACACTAA, aatGTGTtttTaaaACACcAc, ATAGTGTTATTGAGACACTAT, TTAGTGTAGTTTATACACAAA

Regulated gene orthologs, most conserved first:
- pncA (Nicotinamidase (EC 3.5.1.19)): 2 of 2 genomes (SYNPCC7002_A0642, Cyan7425_2210)
- pncB (Nicotinate phosphoribosyltransferase (EC 2.4.2.11)): 1 of 2 genomes (SYNPCC7002_A0508)
- nadE (NAD synthetase (EC 6.3.1.5)): 1 of 2 genomes (SYNPCC7002_A1784)
- draG (ADP-ribosylglycohydrolase superfamkily): 1 of 2 genomes (Cyan7425_2212)
